Reaction: Riboflavin-5-phosphate + (S)-Mandelate <-> Reduced FMN + alpha-Oxo-benzeneacetic acid (SABIO-RK)

Pseudomonas putida: (S)-mandelate dehydrogenase (EC 1.1.99.31).
  - (S)-Mandelate + Riboflavin-5-phosphate => Reduced FMN + alpha-Oxo-benzeneacetic acid; pH 7.5, 20 °C; Km((S)-Mandelate) 0.00012 ± 1e-05 M, kcat 360 ± 8 s^-1
Pseudomonas putida: (S)-mandelate dehydrogenase (EC 1.1.99.31), mdlB (P20932). Source: A transient intermediate in the reaction catalyzed by (S)-mandelate dehydrogenase from Pseudomonas putida (PMID 14596603).
  - Riboflavin-5-phosphate + (S)-Mandelate => alpha-Oxo-benzeneacetic acid + Reduced FMN; pH 7.5, 4 °C; Km((S)-Mandelate) 0.00011 ± 0 M, kcat 134 ± 3 s^-1
  - Riboflavin-5-phosphate + (S)-Mandelate => alpha-Oxo-benzeneacetic acid + Reduced FMN; pH 7.5, 20 °C; Kd((S)-Mandelate) 0.00019 ± 3e-05 M, kcat 360 ± 8 s^-1, Km((S)-Mandelate) 0.00012 ± 1e-05 M
Pseudomonas putida: (S)-mandelate dehydrogenase (EC 1.1.99.31), mdlB (P20932). Source: Role of glycine 81 in (S)-mandelate dehydrogenase from Pseudomonas putida in substrate specificity and oxidase activity (PMID 15311930).
  - (S)-Mandelate + Riboflavin-5-phosphate => alpha-Oxo-benzeneacetic acid + Reduced FMN; recombinant; pH 7.5, 20 °C; kcat 360 ± 8 s^-1, Km((S)-Mandelate) 0.00013 ± 1e-05 M
  - Riboflavin-5-phosphate + (S)-Mandelate => Reduced FMN + alpha-Oxo-benzeneacetic acid
  - (S)-Mandelate + Riboflavin-5-phosphate => alpha-Oxo-benzeneacetic acid + Reduced FMN
  - (S)-Mandelate + Riboflavin-5-phosphate => Reduced FMN + alpha-Oxo-benzeneacetic acid